3-octaprenyl-4-hydroxybenzoate carboxy-lyase (ubiD, PA5237); also called Polyprenyl p-hydroxybenzoate decarboxylase

Organism: Pseudomonas aeruginosa PAO1
Location: Cell membrane; Peripheral membrane protein (Probable)
General function: Involved in carboxy-lyase activity
Specific function: Catalyzes the decarboxylation of 3-octaprenyl-4-hydroxy benzoate to 2-octaprenylphenol

Reactions:
2-Polyprenylphenol + Carbon dioxide + 4-Hydroxy-3-polyprenylbenzoate <=> 4-Hydroxy-3-polyprenylbenzoate + 2-Polyprenylphenol

Pathways:
Metabolic pathways (pae01100); Ubiquinone and other terpenoid-quinone biosynthesis (pae00130)

Metabolites:
2-Octaprenylphenol; 2-Polyprenylphenol; 3-Octaprenyl-4-hydroxybenzoate; 4-Hydroxy-3-polyprenylbenzoate; Carbon dioxide; Hydrogen ion

Gene Ontology:
Component: cell part; membrane; plasma membrane
Function: carbon-carbon lyase activity; carboxy-lyase activity; catalytic activity; lyase activity
Process: cellular metabolic process; coenzyme metabolic process; cofactor metabolic process; metabolic process; oxidoreduction coenzyme metabolic process; ubiquinone biosynthetic process; ubiquinone metabolic process